VAV2: pathway-derived functional interactions
Reactome functional interaction network. Organism: Homo sapiens.

VAV2 acts on [activation, catalysis] RHOA.
VAV2 acts on [activation] NFATC1.
VAV2 acts on [catalysis] RAC3, RHOB, RHOC.
VAV2 acts on and is acted on by [activation, catalysis] CDC42.
VAV2 acts on and is acted on by [activation] CD19, PIK3CA, PIK3R1.
VAV2 acts on and is acted on by [catalysis, same complex, shared input] BTK, GRAP2, GRB2, ITK, LAT, LCP2, PLCG1, PLCG2, SHC1, SOS1, TEC.
VAV2 acts on and is acted on by [catalysis, same reaction, shared input] VAV1, VAV3.
VAV2 acts on and is inhibited (-) by [activation, inhibition] ARF6, DAPP1, NME1, TIAM1.
VAV2 is acted on by [activation, catalysis, same complex, same reaction, shared input] LYN, SYK.
VAV2 is acted on by [activation, catalysis, same complex, shared input] FYN, SRC.
VAV2 is acted on by [activation, catalysis] LCK.
VAV2 is acted on by [activation, same complex, shared input] BLNK, YES1.
VAV2 is acted on by [activation, same reaction] CD79A, CD79B.
VAV2 is acted on by [activation] BLK, EPO, EPOR, FGR, HCK, JAK2, RAP1A, RAP1B.
VAV2 is acted on by [catalysis, same complex, shared input] CD247, CD3G, FCGR1A, FCGR2A, FCGR3A, IGHG1, IGHG2, IGHG3, IGHG4, IGHV, IGHV1-2, IGHV1-46, IGHV1-69, IGHV2-5, IGHV2-70, IGHV3-11, IGHV3-13, IGHV3-23, IGHV3-30, IGHV3-33, IGHV3-48, IGHV3-53, IGHV3-7, IGHV3-9, IGHV4-34, IGHV4-39, IGHV4-59, IGHV7-81, IGKC, IGKV1-12, IGKV1-16, IGKV1-17, IGKV1-33, IGKV1-39, IGKV1-5, IGKV1D-12, IGKV1D-16, IGKV2-29, IGKV2-30, IGKV2D-28, IGKV2D-30, IGKV2D-40, IGKV3-11, IGKV3-15, IGKV3-20, IGKV3D-20, IGKV4-1, IGKV5-2, IGLC1, IGLC2, IGLC3, IGLC6, IGLC7, IGLV, IGLV1-40, IGLV1-44, IGLV1-47, IGLV1-51, IGLV2-11, IGLV2-14, IGLV2-23, IGLV2-8, IGLV3-1, IGLV3-19, IGLV3-21, IGLV3-25, IGLV3-27, IGLV6-57, IGLV7-43, PAK1, PAK2, PAK3, V1-11, V1-13, V1-16, V1-20, V1-3, V1-5, V1-7, V1-9, V2-11, V2-15, V2-17, V2-19, V2-8, V3-2, V3-3, V3-4, V4-1, V4-2, V4-6, V5-1, V5-4, V5-6.
VAV2 is acted on by [catalysis] B2M, HLA-E, IGHE, KDR, KLRC2, KLRD1, KLRK1, PTK2, SHB, TREM2, TYROBP, VEGFA.
VAV2 is functionally linked, without direction, to [activation, catalysis, inhibition, same complex, shared input] RAC1.
VAV2 is functionally linked, without direction, to [activation, catalysis, inhibition] RAC2, RHOG.
VAV2 is functionally linked, without direction, to [same complex, shared input] EFNA1, EPHA2, EPHA4, NCK1, NCK2.
VAV2 is functionally linked, without direction, to [same reaction] PPP3CA, PPP3CB, PPP3CC.